MNXR99298: Beta oxidation of long chain fatty acid

Reaction: octanoyl-CoA (MNXM1093479) + 4 NADH (MNXM10) + 4 acetyl-CoA (MNXM1104266) + 4 H(+) (MNXM1) + 4 H2O2 (MNXM732620) = hexadecanoyl-CoA (MNXM1106160) + 4 CoA (MNXM727276) + 4 O2 (MNXM735438) + 4 NAD(+) (MNXM8) + 4 H2O (WATER)
Mass and charge balanced.

The same reaction in each source database:
- BiGG FAOXC16080x (Beta oxidation of long chain fatty acid): 4 Acetyl-CoA + 4 Hydrogen peroxide + 4 H+ + 4 Nicotinamide adenine dinucleotide - reduced + Octanoyl-CoA (n-C8:0CoA) = 4 Coenzyme A + 4 H2O H2O + 4 Nicotinamide adenine dinucleotide + 4 O2 O2 + Palmitoyl-CoA (n-C16:0CoA)
- VMH FAOXC16080x: 4 Nicotinamide adenine dinucleotide + 4 Coenzyme A + Palmitoyl-CoA (n-C16:0CoA) + 4 O2 + 4 Water => 4 h + 4 Nicotinamide adenine dinucleotide - reduced + 4 Acetyl-CoA + Octanoyl-CoA (n-C8:0CoA) + 4 Hydrogen peroxide
